# endo-alpha-N-acetylgalactosaminidase
EC 3.2.1.97
Class: Hydrolases > Glycosylases > Glycosidases, i.e. enzymes that hydrolyse O- and S-glycosyl compounds
Systematic name: glycopeptide-D-galactosyl-N-acetyl-alpha-D-galactosamine D-galactosyl-N-acetyl-galactosaminohydrolase
Also called: endo-alpha-acetylgalactosaminidase; endo-alpha-N-acetyl-D-galactosaminidase; mucinaminylserine mucinaminidase; D-galactosyl-3-(N-acetyl-alpha-D-galactosaminyl)-L-serine mucinaminohydrolase; endo-alpha-GalNAc-ase; glycopeptide alpha-N-acetylgalactosaminidase; D-galactosyl-N-acetyl-alpha-D-galactosamine D-galactosyl-N-acetyl-galactosaminohydrolase

## Reaction
- beta-D-galactosyl-(1->3)-N-acetyl-alpha-D-galactosaminyl-[glycoprotein]-L-serine/L-threonine + H2O = beta-D-galactosyl-(1->3)-N-acetyl-D-galactosamine + [glycoprotein]-L-serine/L-threonine

## Reactions in KEGG
- Peptide beta-D-galactosyl-(1->3)-N-acetyl-alpha-D-galactosaminyl-L-serine + H2O <=> beta-D-Galactosyl-(1->3)-N-acetyl-D-galactosamine + [Protein]-L-serine (R04527)
- Thomsen-Friedenreich antigen + H2O <=> G10607 + [Protein]-L-serine (R06140)

## Substrates
- beta-D-galactosyl-(1->3)-N-acetyl-alpha-D-galactosaminyl-[glycoprotein]-L-serine/L-threonine; H2O

## Products
- beta-D-galactosyl-(1->3)-N-acetyl-D-galactosamine; [glycoprotein]-L-serine/L-threonine

## Comment
- The enzyme catalyses the liberation of Gal-(1->3)-beta-GalNAc alpha-linked to serine or threonine residues of mucin-type glycoproteins. EngBF from the bacterium Bifidobacterium longum specifically acts on core 1-type O-glycan to release the disaccharide Gal-(1->3)-beta-GalNAc. The enzymes from the bacteria Clostridium perfringens, Enterococcus faecalis, Propionibacterium acnes and Alcaligenes faecalis show broader specificity (e.g. they can also release the core 2 trisaccharide Gal-(1->3)-beta-(GlcNAc-(1->6)-beta)-GalNAc or the core 3 disaccharide GlcNAc-(1->3)-beta-GalNAc) [1,2]. The enzyme may play an important role in the degradation and utilization of mucins having core 1 O-glycan.

## Orthologs
- endo-alpha-N-acetylgalactosaminidase (engCP, engBF, K17624)

## History
- EC 3.2.1.97 created 1978 (EC 3.2.1.110 created 1984, incorporated 2008), modified 2008, modified 2011

## References
- Ashida H et al. Characterization of two different endo-alpha-N-acetylgalactosaminidases from probiotic and pathogenic enterobacteria, Bifidobacterium longum and Clostridium perfringens. Glycobiology 18:727-34 (2008) PMID:18559962
- Koutsioulis D et al. Novel endo-alpha-N-acetylgalactosaminidases with broader substrate specificity. Glycobiology 18:799-805 (2008) PMID:18635885
- Fujita K et al. Identification and molecular cloning of a novel glycoside hydrolase family of core 1 type O-glycan-specific endo-alpha-N-acetylgalactosaminidase from Bifidobacterium longum. J Biol Chem 280:37415-22 (2005) PMID:16141207
- Suzuki R et al. Crystallographic and mutational analyses of substrate recognition of endo-alpha-N-acetylgalactosaminidase from Bifidobacterium longum. J Biochem 146:389-98 (2009) PMID:19502354
- Gregg KJ and Boraston AB. Cloning, recombinant production, crystallization and preliminary X-ray diffraction analysis of a family 101 glycoside hydrolase from Streptococcus pneumoniae. Acta Crystallogr Sect F Struct Biol Cryst Commun 65:133-5 (2009) PMID:19194003
- Ashida H et al. Characterization of endo-alpha-N-acetylgalactosaminidase from Bacillus sp. and syntheses of neo-oligosaccharides using its transglycosylation activity. Arch Biochem Biophys 373:394-400 (2000) PMID:10620364
- Goda HM et al. Molecular cloning, expression, and characterization of a novel endo-alpha-N-acetylgalactosaminidase from Enterococcus faecalis. Biochem Biophys Res Commun 375:441-6 (2008) PMID:18725192
